Putative pathway for degradation of DTDP in T
Novel Pathway for Catabolism of the Organic Sulfur Compound 3,3′-Dithiodipropionic Acid via 3-Mercaptopropionic Acid and 3-Sulfinopropionic Acid to Propionyl-Coenzyme A by the Aerobic Bacterium Tetrathiobacter mimigardefordensis Strain DPN7 . Jan Hendrik Wübbeler, et al. Appl Environ Microbiol. 2008 Jul;74(13):4028-4035. PMC2446527, F4

Putative pathway for degradation of DTDP in T. mimigardefordensis. Initially, DTDP is cleaved into two molecules of 3MP, which are then oxygenated by a dioxygenase, thereby yielding 3SP. After linkage to CoA by a thiokinase, the sulfur moiety is putatively removed by a desulfinase, resulting in propionyl-CoA, which is then metabolized via the methylcitric acid cycle toward intermediates of the central metabolism. Whereas most enzyme reactions are based on experimental data and on general predictions of the respective enzymes, the desulfination reaction is hypothetical and is based on theoretical considerations and indirect experimental evidence.

Possible Homo sapiens genes, matched automatically to the figure's text: WDTC1
